MNXR158305: HMR 0307

Reaction: 5Z,8Z,11Z-Eicosatrienoic Acid (MNXM1371635) [side 1] + H(+) (MNXM1) [side 2] + ADP (MNXM40333) [side 2] + phosphate (MNXM9) [side 2] = 5Z,8Z,11Z-Eicosatrienoic Acid (MNXM1371635) [side 2] + ATP (MNXM3) [side 2] + H2O (WATER) [side 2]
Mass and charge balanced. Transport between compartments.
Compounds:
- 5Z,8Z,11Z-Eicosatrienoic Acid (MNXM1371635; biggM:M02457), C20H34O2, charge 0, SMILES CCCCCCCC/C=C/C/C=C/C/C=C/CCCC(=O)O
- H(+) (MNXM1; mnx:PROTON), H, charge 1, SMILES [H+]
- ADP (MNXM40333; chebi:456216), C10H12N5O10P2, charge -3, SMILES NC1=NC=NC2=C1N=CN2[C@@H]1O[C@H](COP(=O)([O-])OP(=O)([O-])[O-])[C@@H](O)[C@H]1O
- phosphate (MNXM9; chebi:43474), HO4P, charge -2, SMILES [H]OP(=O)([O-])[O-]
- ATP (MNXM3; chebi:30616), C10H12N5O13P3, charge -4, SMILES NC1=NC=NC2=C1N=CN2[C@@H]1O[C@H](COP(=O)([O-])OP(=O)([O-])OP(=O)([O-])[O-])[C@@H](O)[C@H]1O
- H2O (WATER; mnx:WATER), H2O, charge 0, SMILES [H]O[H]

The same reaction in each source database:
- BiGG HMR_0307 (HMR 0307): ADP C10H12N5O10P2 [cytosol] + H+ [cytosol] + Phosphate [cytosol] + 5Z,8Z,11Z-Eicosatrienoic Acid [extracellular] = ATP C10H12N5O13P3 [cytosol] + H2O H2O [cytosol] + 5Z,8Z,11Z-Eicosatrienoic Acid [cytosol]
